Organism: Alkaliphilus oremlandii (strain OhILAs) (Clostridium oremlandii (strain OhILAs))

Sub-pathway: D-fructose 6-phosphate from N-acetylneuraminate
Step 5 of 5: Glucosamine-6-phosphate deaminase, gene nagB (Clos_2224), UniProt A8MIX7, EC 3.5.99.6
  alpha-D-glucosamine 6-phosphate + H2O = beta-D-fructose 6-phosphate + NH4(+) [RHEA:12172]
  Evidence for the pathway: by sequence model

Pathway: N-acetylneuraminate degradation (amino-sugar metabolism) in Alkaliphilus oremlandii (strain OhILAs) (Clostridium oremlandii (strain OhILAs)).
